Pathway figure: Arachidonic acid metabolism leading to the generation of eicosanoids
Paper: Targeting Eicosanoids Pathway in Non-Small Cell Lung Cancer. Leora Horn, et al. Expert Opin Ther Targets. ;13(6):675-688. PMC2891200, F1
